KTD1 (SGD:S000000076)
GO-CAM causal activity model. Organism: Saccharomyces cerevisiae S288C.

Annotated activities:
- KTD1 acts in cellular response to toxic substance [direct assay, mutant phenotype, no data found: GO_REF:0000015, PMID 36800387]
Other statements:
- KTD1 (located in fungal-type vacuole membrane) [high throughput direct assay: PMID 19001347]